pard6b (ZFIN:ZDB-GENE-090312-133)
GO-CAM causal activity model. Organism: Danio rerio.

Other statements:
- pard6b (located in apical plasma membrane) [direct assay: PMID 18817769]